glucosylglycerate hydrolase
EC 3.2.1.208
Class: Hydrolases > Glycosylases > Glycosidases, i.e. enzymes that hydrolyse O- and S-glycosyl compounds
Systematic name: 2-O-(alpha-D-glucopyranosyl)-D-glycerate D-glucohydrolase
Also called: GG hydrolase; GgH

## Reaction
* 2-O-(alpha-D-glucopyranosyl)-D-glycerate + H2O = D-glucopyranose + D-glycerate

## Reactions in KEGG
* 2-O-(alpha-D-Glucopyranosyl)-D-glycerate + H2O <=> D-Glucose + D-Glycerate (R12250)

## Substrates
* 2-O-(alpha-D-glucopyranosyl)-D-glycerate; H2O

## Products
* D-glucopyranose; D-glycerate

## Comment
* The enzyme has been isolated from nontuberculous mycobacteria (e.g. Mycobacterium hassiacum), which accumulate 2-O-(alpha-D-glucopyranosyl)-D-glycerate during growth under nitrogen deprivation.

## Orthologs
* glucosylglycerate hydrolase (ggH, K23086)

## History
* EC 3.2.1.208 created 2018

## References
* Alarico S et al. Mycobacterium hassiacum recovers from nitrogen starvation with up-regulation of a novel glucosylglycerate hydrolase and depletion of the accumulated glucosylglycerate. Sci Rep 4:6766 (2014) PMID:25341489
* Cereija TB et al. Production, crystallization and structure determination of a mycobacterial glucosylglycerate hydrolase. Acta Crystallogr F Struct Biol Commun 73:536-540 (2017) PMID:28876234
